Organism: Streptococcus equi subsp. zooepidemicus (strain MGCS10565)

Sub-pathway: 5-amino-1-(5-phospho-D-ribosyl)imidazole-4-carboxamide from 5-amino-1-(5-phospho-D-ribosyl)imidazole-4-carboxylate
Step 1 of 2: Phosphoribosylaminoimidazole-succinocarboxamide synthase, gene purC (Sez_0023), UniProt B4U5E5, EC 6.3.2.6
  5-amino-1-(5-phospho-D-ribosyl)imidazole-4-carboxylate + L-aspartate + ATP = (2S)-2-[5-amino-1-(5-phospho-beta-D-ribosyl)imidazole-4-carboxamido]succinate + ADP + phosphate + 2 H(+) [RHEA:22628]
  Evidence for the pathway: by sequence model

Pathway: IMP biosynthesis via de novo pathway (purine metabolism) in Streptococcus equi subsp. zooepidemicus (strain MGCS10565).
